PGC1 (SGD:S000006127)
Organism: Saccharomyces cerevisiae S288C
Type: Gene Ontology causal activity model

Annotated activities:
- PGC1 acts in phosphatidylglycerol catabolic process [PMID 18434318]
- PGC1 acts in glycerophospholipid catabolic process [PMID 16172116]
- PGC1 has phosphatidylglycerol phospholipase C activity [PMID 18434318]
Other statements:
- PGC1 (located in lipid droplet) [PMID 12514182]
- PGC1 (located in mitochondrion) [PMID 18434318]